A glycan

## Properties
- Mass: 1160 (Cer)
- Composition: (Gal)4 (GalNAc)1 (Glc)1 (LFuc)1 (Cer)1

Name of this glycan: (Gal)4 (GalNAc)1 (Glc)1 (LFuc)1 (Cer)1
KEGG glycan G05100

## Cross-references
- CCSD
- GlyTouCan: G76657BK
- JCGGDB: JCGG-STR000591
- LipidBank: GSG1364

## References
- Hansson GC et al. Characterization of neutral blood group B-active glycosphingolipids of rat gastric mucosa. A novel type of blood group active glycosphingolipid based on isogloboside. J Biol Chem 262:13135-41 (1987) PMID:3654605
